Dual role of TRIM31 that inhibits the NLRP3 inflammasome and indirectly activates it via MAVS (Human)
Organism: Homo sapiens
Type: Gene Ontology causal activity model

Activities in causal order:
1. ubiquitin protein ligase activity, enabled by TRIM31 [PMID 27929086]
   input: NLRP3 [PMID 27929086]
   part of: protein K48-linked ubiquitination (part of ubiquitin-dependent protein catabolic process (part of negative regulation of NLRP3 inflammasome complex assembly)) [PMID 27929086]
   directly negatively regulates (-) step 2 (NLRP3 signaling adaptor activity) [PMID 27929086]
2. signaling adaptor activity, enabled by NLRP3 [PMID 35114687]
   part of: NLRP3 inflammasome complex assembly [PMID 35114687]
   directly positively regulates (+) step 5 (NLRP3 molecular condensate scaffold activity) [PMID 35114687]
3. ubiquitin protein ligase activity, enabled by TRIM31 [PMID 27992402]
   input: MAVS [PMID 27992402]
   part of: protein K63-linked ubiquitination [PMID 27992402]
   directly positively regulates (+) step 4 (MAVS molecular condensate scaffold activity) [PMID 27992402]
4. molecular condensate scaffold activity, enabled by MAVS [PMID 27992402]
   occurs in: mitochondrion [PMID 27992402]
   part of: antiviral innate immune response [PMID 27992402]
   directly positively regulates (+) step 5 (NLRP3 molecular condensate scaffold activity) [PMID 27992402]
5. molecular condensate scaffold activity, enabled by NLRP3 [PMID 35114687]
   input: PYCARD [PMID 21880711]
   occurs in: mitochondrion [PMID 23582325]
   part of: NLRP3 inflammasome complex assembly [PMID 35114687]

Gene products: MAVS, NLRP3, PYCARD, TRIM31